Possible Homo sapiens genes, matched automatically to the figure's text: STRA6, TLR3, TLR8, TLR9, TLR7, MTOR, CRABP1

Caption: Retinoic acid signaling orchestrates innate and adaptive immune responses to viral infections. Extracellular and intra-vesicular viruses are recognized through TLR receptors activating the TRAF/IRF signaling cascade. After the viral genome is taken into the cell, the immune response switches to the RIG-I and MDA5 further activating TRAF/IRF pathway. Activated TRAF/IRF leads to Type I IFN synthesis (green arrows, center). RIG-I is synthesized through RAR/RXR (blue arrows, left side) as long as there is sufficient retinoid signaling in the cell, and type I interferon synthesis continues through RIG-I and TLR system (green arrows, center). TRAF can also activate IKK leading to degradation of I-κB and activation of NF-κB. In addition, the MAPK, PI3K/Akt and Jak/STAT pathways are also under the control of non-genomic signaling of retinoic acids. Here, non-genomic signaling cascades are modulated by STRA6 and membrane-associated RARs via RA recruitment, leading to activation or inactivation of NF-B (red arrows, right side). Here, the association of RA with CRABP-1 inhibits tonic MAPK, PI3K/Akt and Jak/STAT signaling. RA activates RIG-I expression (black dotted arrows) and inhibits cytokine feed-forward loop and UPS system (blunt-ended dotted black lines) preventing NF-кB activation through UPS. With retinol depletion, the RIG-I arm of the innate immune system that produces Type I interferon collapses (green arrows, center), but the UPS-NF-κB pathway continues operating through TLR receptors releasing cytokines and other inflammatory mediators (red arrows, right side). (For interpretation of the references to colour in this figure legend, the reader is referred to the web version of this article.)
Paper: A novel hypothesis for COVID-19 pathogenesis: Retinol depletion and retinoid signaling disorder. Aziz Rodan Sarohan, et al. Cell Signal. 2021 Nov;87:110121-110121. PMC8380544, F1
Pathway figure: Novel hypothesis for COVID-19 pathogenesis: Retinol depletion and retinoid signaling disorder
